[DsrC protein]-S-sulfanyl-L-cysteine/L-cysteine + 3 A + 3 H2O = [DsrC protein]-disulfide + sulfite + 3 AH2 + 2 H(+)
Rhea reaction RHEA:47020

Participants:
- [DsrC protein]-S-sulfanyl-L-cysteine/L-cysteine: GENERIC:11724; reactive part L-cysteine residue (CHEBI:29950); reactive part S-sulfanyl-L-cysteine residue (CHEBI:61963)
- 3 x A [hydrogen acceptor]: CHEBI:13193; formula R, charge 0; SMILES *
- 3 x H2O [water]: CHEBI:15377; formula H2O, charge 0; SMILES O
- [DsrC protein]-disulfide: GENERIC:11722; reactive part L-cystine residue (CHEBI:50058)
- sulfite: CHEBI:17359; formula O3S, charge -2; SMILES O=S([O-])[O-]
- 3 x AH2 [hydrogen donor]: CHEBI:17499; formula H2R, charge 0; SMILES [H]*[H]
- 2 x H(+) [hydron]: CHEBI:15378; formula H, charge 1; SMILES [H+]
Reaction SMILES (left to right): *N[C@@H](CS)C(*)=O.*N[C@@H](CSS)C(*)=O.*.*.*.[H]O[H].[H]O[H].[H]O[H]>>*N[C@@H](CSSC[C@H](N*)C(*)=O)C(*)=O.O=S([O-])[O-].[H]*[H].[H]*[H].[H]*[H].[H+].[H+]
Status: approved, chemically balanced.
Comment: Multi-step reaction: RHEA:47024 and RHEA:47028.

Literature: PMID:18829451, PMID:24662917, PMID:9695921, PMID:7338517
